# Mangafodipir trisodium (USAN)
KEGG drug D04848
Also called: Teslascan (TN)

Properties:
Formula: C22H24N4O14P2. 3Na. 3H. Mn
Exact mass: 757.0073
Mol weight: 757.32

Efficacy:
Diagnostic aid (paramagnetic)

Classification:
Anatomical Therapeutic Chemical (ATC) classification > V VARIOUS > V08 CONTRAST MEDIA > V08C MAGNETIC RESONANCE IMAGING CONTRAST MEDIA > V08CA Paramagnetic contrast media > V08CA05 Mangafodipir

Comment:
ATC code: V08CA05
Chemical structure group: DG01185

Cross-references:
CAS: 140678-14-4
PubChem: 47206627
LigandBox: D04848
